MNXR204966: reaction in the MetaNetX namespace

Reaction: glycyl-L-glutamine (MNXM1370107) [side 1] = glycyl-L-glutamine (MNXM1370107) [side 2]
Mass and charge balanced. Transport between compartments.
Compounds:
- glycyl-L-glutamine (MNXM1370107; chebi:74392), C7H13N3O4, charge 0, SMILES NC(=O)CC[C@H](NC(=O)C[NH3+])C(=O)[O-]

The same reaction in each source database:
- VMH GLYGLNtex: Glycyl-L-glutamine [extracellular] => Glycyl-L-glutamine [periplasm]
